MNXR135374: Acetyl-CoA:S-substituted L-cysteine N-acetyltransferase

Reaction: acetyl-CoA (MNXM1104266) + R-S-Alanine (MNXM726965) = Mercapturonate (MNXM19281) + CoA (MNXM727276)
Not balanced or not checked.
Compounds:
- acetyl-CoA (MNXM1104266; chebi:57288), C23H34N7O17P3S, charge -4, SMILES CC(=O)SCCNC(=O)CCNC(=O)[C@H](O)C(C)(C)COP(=O)([O-])OP(=O)([O-])OC[C@H]1O[C@@H](N2C=NC3=C2N=CN=C3N)[C@H](O)[C@@H]1OP(=O)([O-])[O-]
- R-S-Alanine (MNXM726965; seedM:cpd12344), C3H6NO2S*, charge 0, SMILES [*]SC[C@H]([NH3+])C(=O)[O-]
- Mercapturonate (MNXM19281; seedM:cpd12761)
- CoA (MNXM727276; chebi:57287), C21H32N7O16P3S, charge -4, SMILES CC(C)(COP(=O)([O-])OP(=O)([O-])OC[C@H]1O[C@@H](N2C=NC3=C2N=CN=C3N)[C@H](O)[C@@H]1OP(=O)([O-])[O-])[C@@H](O)C(=O)NCCC(=O)NCCS
EC numbers: 2.3.1.80 (cysteine-S-conjugate N-acetyltransferase)

The same reaction in each source database:
- ModelSEED rxn06824 (Acetyl-CoA:S-substituted L-cysteine N-acetyltransferase): Acetyl-CoA + R-S-Alanine = CoA + H+ + Mercapturonate
